Ortholog: biliverdin reductase
KEGG ortholog K00214
Symbol: BLVRA, bvdR
EC: 1.3.1.24

Reactions catalysed:
* Bilirubin + NAD+ <=> Biliverdin + NADH + H+ (R02391)
* Bilirubin + NADP+ <=> Biliverdin + NADPH + H+ (R02393)

Pathways:
* Porphyrin metabolism (map00860)
* Metabolic pathways (map01100)
* Biosynthesis of secondary metabolites (map01110)

Diseases:
* Hyperbiliverdinemia (H01936)

Functional classification:
* Enzymes > 1. Oxidoreductases > 1.3  Acting on the CH-CH group of donors > 1.3.1  With NAD+ or NADP+ as acceptor > 1.3.1.24  biliverdin reductase

Genes in model organisms:
* Homo sapiens (human): BLVRA
* Mus musculus (house mouse): Blvra
* Rattus norvegicus (rat): Blvra
* Danio rerio (zebrafish): blvra
* Synechocystis sp. PCC 6803: bvdR

Cross-references:
* COG: COG0673
* GO: 0004074

References:
* Schluchter WM and Glazer AN. Characterization of cyanobacterial biliverdin reductase. Conversion of biliverdin to bilirubin is important for normal phycobiliprotein biosynthesis. J Biol Chem 272:13562-9 (1997) PMID:9153203
* Komuro A et al. Cloning and characterization of the cDNA encoding human biliverdin-IX alpha reductase. Biochim Biophys Acta 1309:89-99 (1996) PMID:8950184
